Organism: Homo sapiens
Source: CORUM
Purification: text mining
Reference: PMID 16005200

Subunits (3):
- ITGAV (integrin subunit alpha V): Integrin alpha-V
- ITGB5 (integrin subunit beta 5): Integrin beta-5
- SPP1 (secreted phosphoprotein 1): Osteopontin

Complex: ITGAV-ITGB5-SPP1 complex
Synonyms: integrin complex
Functions: protein binding; cell adhesion
